MNXR118714: acyl-lipid omega-3 desaturase (cytochrome b5)

Reaction: a [glycerolipid]-lesquerolate (MNXM147407) + 2 a reduced b-type cytochrome (MNXM726611) + O2 (MNXM735438) = a [glycerolipid]-auricolate (MNXM147943) + 2 an oxidized b-type cytochrome (MNXM726594) + 2 H2O (WATER)
Not balanced or not checked.
Compounds:
- a [glycerolipid]-lesquerolate (MNXM147407; metacycM:CPD-17400), C20H37O2*, charge 0, SMILES [*]C(=O)CCCCCCCCC/C=C\C[C@H](O)CCCCCC
- a reduced b-type cytochrome (MNXM726611; metacycM:Cytochromes-B-Reduced), C34H30FeN4O4*, charge -2, SMILES [*][Fe-2]123N4C5=CC6=[N+]1C(=CC1=C(C=C)C(C)=C(C=C7C(C)=C(CCC(=O)[O-])C(=[N+]72)C=C4C(CCC(=O)[O-])=C5C)N13)C(C)=C6C=C
- O2 (MNXM735438; chebi:15379), O2, charge 0, SMILES O=O
- a [glycerolipid]-auricolate (MNXM147943; metacycM:CPD-17399), C20H35O2*, charge 0, SMILES [*]C(=O)CCCCCCCCC/C=C\C[C@H](O)CC/C=C\CC
- an oxidized b-type cytochrome (MNXM726594; metacycM:Cytochromes-B-Oxidized), C34H30FeN4O4*, charge -1, SMILES [*][Fe-]123N4C5=CC6=[N+]1C(=CC1=C(C=C)C(C)=C(C=C7C(C)=C(CCC(=O)[O-])C(=[N+]72)C=C4C(CCC(=O)[O-])=C5C)N13)C(C)=C6C=C
- H2O (WATER; mnx:WATER), H2O, charge 0, SMILES [H]O[H]
EC numbers: 1.14.19.25 (acyl-lipid omega-3 desaturase (cytochrome b5))

The same reaction in each source database:
- MetaCyc RXN-14491: a [glycerolipid]-lesquerolate + dioxygen + 2 a ferrocytochrome b5 + 2 H+ => a [glycerolipid]-auricolate + 2 H2O + 2 a ferricytochrome b5
